Reaction: 2 iron(3+) (CHEBI:29034) + NADH(2-) (CHEBI:57945) => hydron (CHEBI:15378) + NAD(1-) (CHEBI:57540) + 2 iron(2+) (CHEBI:29033)

Catalytic residues:
- Thr66 (Thr66 in PDB 1ndh chain A, CATH 2.40.30.10): proton shuttle (general acid/base), single electron shuttle
- His49 (His49 in PDB 1ndh chain A, CATH 2.40.30.10): proton shuttle (general acid/base), single electron shuttle
- Cys245 (Cys245 in PDB 1ndh chain A, CATH 3.40.50.80): alter redox potential
- Tyr65 (Tyr65 in PDB 1ndh chain A, CATH 2.40.30.10): electrostatic stabiliser

Mechanism proposal 1 (rating 3 of 3): The binding of NADH induces domain motion. Thr66 moves close to the N5 atom of FAD upon domain orientation rearrangement and forms a hydrogen-bonding network from N5 to His49. This pathway is essential for the rapid proton emission from FAD and in the conversion from the blue to the red semiquinone forms. In the first step of the reaction, a hydride is transferred from NADH to the flavin cofactor. A single electron is then transferred to the b5 substrate (probably via the Thr66-His49 pathway). The product proton is then lost from the flavin, followed by a second single electron transfer. NAD+ is then released from the protein, regenerating the active site for another round of catalysis.
Step 1. 
References: (PMID:7893687); (PMID:12459552); (PMID:23831226); (PMID:28225078); (PMID:15709757)

The enzyme is cytochrome-b5 reductase (EC 1.6.2.2), M-CSA entry 862. Reference protein: CYB5R3 (P83686) of Sus scrofa (Pig).
NADH:cytochrome b5 reductase (CBR) serves as electron donor for cytochrome b5, a ubiquitous electron carrier, thus participating in a variety of metabolic pathways (including steroid biosynthesis, desaturation and elongation of fatty acids, P450-dependent reactions, methaemoglobin reduction, etc.).
